MNXR205205: reaction in the MetaNetX namespace

Reaction: UDP (MNXM1102128) + Type IB glycolipid (MNXM1563981) = UDP-alpha-D-galactose (MNXM1104754) + Fuc-alpha1->2Gal-beta1->3GlcNAc-beta1->3Gal-beta1->4Glc-beta1-1Cer (MNXM1563781)
Not balanced or not checked.

The same reaction in each source database:
- VMH HMR_0868: UDP-D-galactose(2-) + Fuc-alpha1->2Gal-beta1->3GlcNAc-beta1->3Gal-beta1->4Glc-beta1-1Cer => h + UDP + Type IB glycolipid
